Novel strategy to facilitate cellular Cl− extrusion by coincident NKCC1 inhibition and KCC3 activation by inhibiting  kinases
Targeting the WNK-SPAK/OSR1 Pathway and Cation-Chloride Cotransporters for the Therapy of Stroke. Sunday Solomon Josiah, et al. Int J Mol Sci. 2021 Feb;22(3):1232. PMC7865768, F2

A novel strategy to facilitate cellular Cl− extrusion by coincident NKCC1 inhibition and KCC3 activation by inhibiting kinases. Reversible serine-threonine phosphorylation reciprocally regulates NKCC1 and KCC3. Hypotonic low [Cl−]i conditions or a reduction in cell volume activates the WNK-SPAK/OSR1 pathway to promote Cl− and water influx. This leads to the phosphorylation of NKCC1 and KCC3 and their activation and inhibition respectively. When [Cl−]i becomes too high or cell volume increases, WNK-SPAK/OSR1 pathway is inhibited. The cotransporters are dephosphorylated, KCC3 is activated and facilitates [Cl−]i and water efflux to restore ion and osmotic homeostasis. CCCs, cation-chloride cotransporters; NKCC1, K+-Cl− cotransporters; KCC3, K+-Cl− cotransporter 3; WNK, with-no-lysine kinase; SPAK, STE20/SPS1-related proline/alanine rich kinase; OSR1, oxidative stress response kinase; AQP4, aquaporin 4; ZT-1a, specific SPAK inhibitor. Part of figure elements were adapted from Salihu et al. [].
